Relations of Homo sapiens LYZL6 in Comparative Toxicogenomics Database, through Pathway Commons
This database curates links between chemicals and genes. Its gene-to-gene pairs are inferred by rule, often only because both genes are linked to the same chemical, so the cited papers may not show a direct effect.

LYZL6 has its expression controlled by NOG [PMID 27188386].
LYZL6 is affected by aflatoxin B1 [PMID 27153756]; belinostat [PMID 26272509, 27188386]; cyclosporin A [PMID 25562108]; dorsomorphin [PMID 27188386]; entinostat [PMID 26272509, 27188386]; panobinostat [PMID 26272509, 27188386]; trichostatin A [PMID 27188386]; valproic acid [PMID 26272509, 27188386, 28001369]; vorinostat [PMID 27188386].